Fructose and mannose metabolism in Acinetobacter baylyi ADP1
Subsystem of OptFlux repository model iAbaylyiV4, a genome-scale metabolic model of Acinetobacter baylyi ADP1. It holds 1 reaction and 1 gene.
The model file names no subsystems; reactions are grouped by the subsystem or pathway that their identifiers have in BiGG, VMH, KEGG or MetaCyc, so a group may be only a fragment of its pathway.

- mannose-1-phosphate + gdp => phosphate + gdp-mannose in the cytosol. mannose-1-phosphate guanylyltransferase (gdp), encoded by ACIAD_RS00400.